Possible Homo sapiens genes, matched automatically to the figure's text: MIR612, BCL9, CTNNB1, LEF1, APC, NLK, WLS, CYLD, ABCG2, LRP6, LRP5, ABCB1, BMI1, NANOG, CD44, RNF43, LGR5, LGR6, ZNRF3, DNMT3A, TAB1
Possible Mus musculus genes, matched automatically to the figure's text: Bcl9, Ctnnb1, Lef1, Apc, Nlk, Rac1, Wls, Cyld, Axin2, Myc, Abcg2, Lrp6, Lrp5, Bmi1, Proc, Nanog, Cd44, Cdh1, Rnf43, Lgr5, Lgr6, Znrf3, Dnmt3a, Tab1

Caption: A schematic representation of the crosstalk between microRNAs and the Wnt/β-catenin pathway contributing in the modulation of 5-FU in the cancer cell. Mounting evidence has indicated that microRNAs dysregulation and the Wnt/β-catenin signaling pathway jointly drive the regulation of the sensitivity of tumor cells to 5-FU as a chemotherapeutic agent. As an illustration, miR-30-5p has been detected to function as a tumor suppressor via regulating the Wnt/β-catenin signaling cascade in colorectal cancer cells. miR-30-5p could downregulate the expression level of Wnt/β-catenin signaling target genes (MYC and Axin2) and the levels of β-catenin protein, thereby promoting the sensitivity of these target cells to 5-FU agent (). Besides, miR-125b is a critical downstream mediator of the CXCL12/CXCR4 axis which could activate the Wnt/β-catenin signaling via targeting the APC gene and could play an effective role in enhancing invasion and 5-FU resistance by elevating autophagy in colorectal cancer cells ().
Paper: 5-Fluorouracil: A Narrative Review on the Role of Regulatory Mechanisms in Driving Resistance to This Chemotherapeutic Agent. Soudeh Ghafouri-Fard, et al. Front Oncol. 2021;11:658636. PMC8092118, F1
Pathway figure: 5-Fluorouracil: A Narrative Review on the Role of Regulatory Mechanisms in Driving Resistance to This Chemotherapeutic Agent
